BRD3: innate immunity interactions
Curated in InnateDB. Organism: Homo sapiens.

APP interacts with BRD3 (physical association). protein array, PMID 21832049